Ift70a2 (MGI:MGI:3700200)
GO-CAM causal activity model. Organism: Mus musculus.

Annotated activities:
- Ift70a2 acts causally upstream of or within intraciliary transport [PMID 23810713]
Other statements:
- Ift70a2 (part of intraciliary transport particle B) [PMID 23810713]